Arginine and proline metabolism

Organism: Plasmodium falciparum 3D7
Source: Malaria Parasite Metabolic Pathways (MPMP)

Category: Biochemistry > Amino acid metabolism

Roles in the map and the genes that fill them:
- amine oxidase (EC 1.14.11.2): PF3D7_0814500
- Arginase (EC 3.5.3.1): PF3D7_0906500 (arginase)
- Arginyltransferase (EC 2.3.2.8): PF3D7_0212900 (arginyl-trna--protein transferase)
- Arg-tRNA ligase (EC 6.1.1.19): PF3D7_0913900 (arginine--tRNA ligase, putative); PF3D7_1218600 (arginine-tRNA ligase; arginyl-tRNA synthetase)
- nitric oxide synthase (EC 1.14.13.39): PF3D7_0923200 (nitric oxide synthase, putative)
- NOS-interacting protein: PF3D7_0518000 (NOSIP domain-containing protein, putative)
- Ornithine aminotransferase (EC 2.6.1.13): PF3D7_0608800 (ornithine aminotransferase)
- prolyl 4-hydroxylase (EC 1.14.11.2): PF3D7_0829400 (prolyl 4-hydroxylase subunit alpha, putative)
- prolyl hydroxylase (EC 1.14.11.2): PF3D7_1445000 (prolyl hydroxylase-like protein, putative)
- Pro-tRNA ligase (EC 6.1.1.15): PF3D7_0925300 (proline--tRNA ligase, putative)
- pyrroline-5-carboxylate reductase, putative (EC 1.5.1.2): PF3D7_1357900
- tRNAArg: PF3D7_1341000 (tRNA Arginine); PF3D7_1369800 (tRNA Arginine); PF3D7_1370000 (tRNA Arginine)
- tRNAPro: PF3D7_1216800 (tRNA Proline); PF3D7_1339200 (tRNA Proline)
